Organisms with evidence: Homo sapiens, Saccharomyces cerevisiae, Escherichia coli str. K-12 substr. MG1655, Arabidopsis thaliana, Saccharomyces cerevisiae S288C, Salmonella enterica subsp. enterica serovar Typhimurium
Source: MetaCyc

Reactions in order:
1. ADP + a reduced thioredoxin => dADP + an oxidized thioredoxin + H2O (EC 1.17.4.1)
   enzyme: ADP reductase [Homo sapiens], encoded by RRM1 (P23921) + RRM2 (P31350); cofactors: binuclear non-heme iron cluster; located in cytosol
   enzyme: ADP reductase [Saccharomyces cerevisiae], encoded by RNR2 (YJL026W) + RNR4 (YGR180C) + RNR1 (YER070W), RNR3 (YIL066C)
   enzyme: ADP reductase [Escherichia coli], encoded by nrdA (b2234) + nrdB (b2235); located in cytosol
   enzyme: ADP reductase [Arabidopsis thaliana], encoded by RNR1 (At2g21790) + RNR2A (At3g23580); cofactors: binuclear non-heme iron cluster
2. ADP + a reduced NrdH glutaredoxin-like protein => dADP + an oxidized NrdH glutaredoxin-like protein + H2O (EC 1.17.4.1)
   enzyme: 2'-deoxyadenosine 5'-diphosphate:oxidized NrdH glutaredoxin-like protein oxidoreductase [Escherichia coli], encoded by nrdE (b2675) + nrdF (b2676); located in cytosol
   enzyme: ADP reductase [Salmonella enterica], encoded by nrdF (STM2808) + nrdE (STM2807)
3. ATP + dADP => ADP + dATP (EC 2.7.4.6)
   enzyme: dADP kinase [Escherichia coli], encoded by ndk (b2518); located in cytosol
   enzyme: dADP kinase [Arabidopsis thaliana], encoded by NDPK1 (At4g09320)
   enzyme: dADP kinase [Saccharomyces cerevisiae], encoded by YNK1 (YKL067W)
   enzyme: dADP kinase [Homo sapiens], encoded by NME1 (P15531) + NME2 (P22392)
   follows step 1
4. formate + ATP + H+ => CO2 + dATP + H2O (EC 1.1.98.6)
   enzyme: ATP reductase [Escherichia coli], encoded by nrdD (b4238); activated by dGTP; inhibited by dTTP, dATP; located in cytosol

Genes (17): RRM1, RRM2, RNR2, RNR4, RNR1, nrdA, nrdB, RNR2A, RNR3, nrdE, nrdF, ndk, NDPK1, YNK1, NME1, NME2, nrdD

This is the pathway adenosine deoxyribonucleotides de novo biosynthesis II

Identifier: PWY-7220
Pathway class: Adenosine Deoxyribonucleotide De Novo Biosynthesis
Part of: superpathway of adenosine nucleotides de novo biosynthesis II
Linked pathways: ADP -> adenosine ribonucleotides de novo biosynthesis; ATP -> ATP biosynthesis
Expected taxonomic range: Bacteria
Key reactions: ATP reductase; 2'-deoxyadenosine 5'-diphosphate:oxidized NrdH glutaredoxin-like protein oxidoreductase
